(24R,25R)-3alpha,7alpha,24-trihydroxy-5beta-cholestanoyl CoA (cpd22728) in ModelSEED biochemistry

formula C48H76N7O20P3S, charge -4, mass 1199.0; SMILES C[C@H](CC[C@@H](O)[C@@H](C)C(=O)SCCNC(=O)CCNC(=O)[C@H](O)C(C)(C)COP(=O)([O-])OP(=O)([O-])OC[C@H]1O[C@@H](n2cnc3c(N)ncnc32)[C@H](O)[C@@H]1OP(=O)([O-])[O-])[C@H]1CC[C@H]2[C@@H]3[C@H](O)C[C@@H]4C[C@H](O)CC[C@]4(C)[C@H]3CC[C@]12C; InChIKey SZBMUAIJWNJARR-UIZKVWQNSA-J

Synonyms: (24R,25R)-3alpha,7alpha,24-trihydroxy-5beta-cholestan-26-oyl-CoA; (24R,25R)-3alpha,7alpha,24-trihydroxy-5beta-cholestan-26-oyl-coenzyme A(4-)

MetaCyc CPD-10590; ChEBI 87702

Formed in:
- H2O + (24E)-3alpha,7alpha-dihydroxy-5beta-cholest-24-enoyl-CoA <=> (24R,25R)-3alpha,7alpha,24-trihydroxy-5beta-cholestanoyl CoA (rxn25885, EC 4.2.1.107)
- H2O + (24E)-3alpha,7alpha-dihydroxy-5beta-cholest-24-en-26-oyl-CoA <=> (24R,25R)-3alpha,7alpha,24-trihydroxy-5beta-cholestanoyl CoA (rxn52463)
Consumed in:
- NAD + (24R,25R)-3alpha,7alpha,24-trihydroxy-5beta-cholestanoyl CoA <=> NADH + H+ + 3alpha,7alpha-dihydroxy-24-oxo-5beta-cholestanoyl CoA (rxn25887)
- NAD + (24R,25R)-3alpha,7alpha,24-trihydroxy-5beta-cholestanoyl CoA <=> NADH + H+ + 3alpha,7alpha-dihydroxy-24-oxo-5beta-cholestan-26-oyl-CoA (rxn52462)